Pathway figure: Molecular mechanism of ER-mediated autophagy
Paper: Sex Disparity in Cancer: Role of Autophagy and Estrogen Receptors. Rosa Vona, et al. Cells. 2025 Feb;14(4). PMC11854201, F4
Candidate Homo sapiens genes, from OCR of the figure and alias matching: ESR2, TP53, TP63, TP73, DRAM2, BCL2, BECN1, MAP1LC3A, PIK3CA, PIK3CB, PIK3CD, PIK3CG, PIK3R3, PIK3R4, PIK3R5, PIK3R6, PIK3R1, PIK3R2, ESR1, ERAL1, KRAS, HRAS, NRAS, AKT1, AKT2, AKT3, ZHX2, ARAF, BRAF, RAF1, CHUK, IKBKB, IKBKG, IKBKE, TBK1, MTOR, RPTOR, MAP2K7, MAP2K1, MAP2K2, NFKB1, RELA, RELB, REL, NFKB2, MAPK1, MAPK3, MAPK11, MAPK12, MAPK13, MAPK14, MAPK8, MAPK9, MAPK10, EPHB2

Caption: The molecular mechanism of ER-mediated autophagy. The mechanism of ERα-mediated autophagy. Estrogen via ERα could inhibit autophagy through PI3K/AKT/mTOR signaling pathways. mERα appears to promote autophagy mainly through the MEK/ERK signaling axis, through NFkB or through the E2/ER complex, which can bind to estrogen response elements (EREs). The mechanism of ERβ-mediated autophagy. ERβ can activate autophagy by binding to the p53 promoter, through classic PTEN/PI3K/AKT/mTOR signaling pathways or through the E2/ER complex, which can bind to EREs. In addition, DRAM2, a key autophagic regulator, is involved in ERβ-mediated autophagy. Furthermore, the presence of ERβ causes the release of Bcl-2, resulting in the suppression of BECN1 and subsequent inhibition of autophagy. ER, estrogen receptor; PI3K, phosphatidyllnositol 3-kinase; AKT, protein kinase B; mTOR, mechanistic target of rapamycin; NFkB, nuclear factor kappa-light-chain-enhancer of activated B cells; PTEN, phosphatase and tensin homolog; DRAM2, DNA damage-regulated autophagy modulator-2; Bcl-2, B-cell lymphoma 2; BCN1, Beclin 1
